# xynA

Organism: Bacillus subtilis 168
Source: DBTBS 4.1

Genes
Genes Synonyms Direction Genome position Function COG ID
xynA
- 2054599..2055240

 

Operon evidence: Northern blotting (1.0 kb transcript)
Reference: Allmansberger R (1996), Genbank Z34519
Comments: The terminator suggested in Genbank Z34519 does not agree well with the measured mRNA length.

Promoters

Binding factor Regulation Location Absolute position Binding seq.(cis-element) Experimental evidence
SigA Promoter -49:+11 2055328..2055387 ATTACAAATACTTTTAATATTTGCTCATGAATTCGTGGTATTATACTGAAGGGGACGATC Allmansberger R (1996): PE NB

Terminator

Terminator sequence Absolute position Position from stop codon Free energy [kcal/mol] Downstream of
TAATAGAATGGTATTTAAATGAGAATGCTATCAATTTTTTGTAGTCAGC
     >>>>>>>>>>>      <<<<<<<<<<
2054388..2054414
185..211
-9.2
xynA
